# PdxR - Lactobacillaceae

Organism: Lactobacillaceae
Source: RegPrecise 3
Regulator type: Transcription factor
Genomes: Lactobacillus sakei subsp. sakei 23K (4 genes); Lactobacillus brevis ATCC 367 (4 genes)
Most common sites: AATTGGCTG-(10)-AAGCCAATT, AATTGGCTT-(10)-CAGCCAATT

Regulated gene orthologs, most conserved first:
- pdxK2 (Predicted pyridoxal kinase (EC 2.7.1.35), PF08543-family): 2 of 2 genomes (LSA1352, LVIS_2152)
- pdxU2 (Substrate-specific component PdxU2 of predicted pyridoxin-related ECF transporter): 2 of 2 genomes (LSA1353, LVIS_2151)
- COG4475 (Uncharacterized protein conserved in bacteria): 2 of 2 genomes (LSA1354, LVIS_2150)
- pdxR (Putative transcritional regulator of pyridoxine metabolism, GntR family): 2 of 2 genomes (LSA1351, LVIS_2153)

Biological process: Pyridoxine biosynthesis
Effector: Pyridoxal-5-phosphate
Regulator family: GntR/MocR
